tandutinib-resistant FLT3 mutants

Organism: Homo sapiens
Source: Reactome R-HSA-9702636

Tandutinib, also known as MLN519, is a type II tyrosine kinase inhibitor with activity against FLT3 (Clark et al, 2004; reviewed in Staudt et al, 2018; Daver et al, 2019). This pathway describes FLT3 mutants that are resistant to tandutinib-mediated inhibition.
Evidence (PubMed): 30332834, 30651634, 15256420

Parent pathway: Drug resistance of FLT3 mutants

Steps:

Step 1. tandutinib-resistant FLT3 mutants don't bind tandutinib
Failed reaction: it does not take place, and no products form. Normal inputs: tandutinib-resistant FLT3 mutants [plasma membrane] + MLN518 [cytosol]
The following FLT3 mutants are resistant to inhibition by tandutinib:
FLT3 D835V (Clark et al, 2004)
FLT3 D835Y (Clark et al, 2004)
Where:
  tandutinib-resistant FLT3 mutants = any of FLT3 D835del, FLT3 D835V, FLT3 D835Y
  FLT3 D835del: with Deletion of residues 835 to 835
  MLN518 = tandutinib [Guide to Pharmacology:5695]
Evidence (PubMed): 15256420

Participating genes (1): FLT3